Organism: Homo sapiens

## Associated metabolites
Guanosine triphosphate; Guanosine diphosphate; Guanosine monophosphate

Protein: Guanine nucleotide binding protein-like 1 (gene GNL1, UniProt A2AB27, HMDBP11483, locus 6p21.3)